Curated chemical-gene interactions, Comparative Toxicogenomics Database
Organism: Sus scrofa

Effects on cell and tissue processes:
- [NPY protein co-treated with the compound] results in increased vasoconstriction, in Mesenteric Arteries (PMID 10336522)
- Prazosin inhibits the reaction [[NPY protein co-treated with the compound] results in increased vasoconstriction], in Mesenteric Arteries (PMID 10336522)

Compound: Norepinephrine (MeSH D009638)
